RALGAPA2: pathway-derived functional interactions
Reactome functional interaction network. Organism: Homo sapiens.

- RALGAPA2 acts on [activation] RALA.
- RALGAPA2 is acted on by [catalysis] AKT2.
- RALGAPA2 is functionally linked, without direction, to [same complex] RALGAPB.